Reaction: NADH (MNXM10) + (R)-(+)-citronellal (MNXM5387) = NAD(+) (MNXM8) + (-)-thujan-3-ol (MNXM97633)
Not balanced or not checked.
Compounds:
- NADH (MNXM10; chebi:57945), C21H27N7O14P2, charge -2, SMILES NC(=O)C1=CN([C@@H]2O[C@H](COP(=O)([O-])OP(=O)([O-])OC[C@H]3O[C@@H](N4C=NC5=C4N=CN=C5N)[C@H](O)[C@@H]3O)[C@@H](O)[C@H]2O)C=CC1
- (R)-(+)-citronellal (MNXM5387; chebi:299), C10H18O, charge 0, SMILES CC(C)=CCC[C@@H](C)CC=O
- NAD(+) (MNXM8; chebi:57540), C21H26N7O14P2, charge -1, SMILES NC(=O)C1=CC=C[N+]([C@@H]2O[C@H](COP(=O)([O-])OP(=O)([O-])OC[C@H]3O[C@@H](N4C=NC5=C4N=CN=C5N)[C@H](O)[C@@H]3O)[C@@H](O)[C@H]2O)=C1
- (-)-thujan-3-ol (MNXM97633; metacycM:CPD-14065), C10H18O, charge 0, SMILES CC(C)[C@]12C[C@H](O)[C@H](C)[C@@H]1C2

The same reaction in each source database:
- ModelSEED: NAD + H+ + (-)-thujan-3-ol = NADH + (R)-(+)-Citronellal

Names: alcohol dehydrogenase [NAD(P)+]; ALCOHOL-DEHYDROGENASE-NADP+-RXN.c.metaexp.CPD-12885_CPD-14065_NAD_NADH; alcohol dehydrogenase [NAD(P)]; alcohol:NAD(P)+ oxidoreductase; aldehyde reductase (NADPH/NADH); retinal reductase; alcohol dehydrogenase [NAD(P)(+)]
EC numbers: 1.1.1.71 (alcohol dehydrogenase [NAD(P)(+)])
Source identifiers: ModelSEED rxn35938
MetaNetX MNXR181273
